EC 3.2.1.25: beta-mannosidase (BRENDA) (part 2 of 4)
Reaction: hydrolysis of terminal, non-reducing beta-D-mannose residues in beta-D-mannosides

Protein in Helix pomatia: studied in [McCleary 1988a, Heck 2004]
Substrates and products in Helix pomatia: 4-methylumbelliferyl beta-D-mannoside + H2O -> 4-methylumbelliferone + beta-D-mannose [McCleary 1988a]; beta-D-mannohexaitol + H2O -> ? [McCleary 1988a]; beta-D-mannopentaitol + H2O -> ? [McCleary 1988a]; beta-D-mannotetraitol + H2O -> ? [McCleary 1988a]; beta-D-mannotriitol + H2O -> ? [McCleary 1988a]; beta-mannotetraitol + H2O -> ? [McCleary 1988a]; naphthyl-beta-D-mannopyranoside + H2O -> 2-naphthol + beta-D-mannose [McCleary 1988a]; o-nitrophenyl-beta-D-mannopyranoside + H2O -> o-nitrophenol + alpha-D-mannose [McCleary 1988a]; p-nitrophenyl-beta-D-mannoside + H2O -> p-nitrophenol + alpha-D-mannose (p-nitrophenyl-beta-D-mannopyranoside) [McCleary 1988a]
Inhibitors (-) in Helix pomatia: Ag+ [McCleary 1988a]; Hg2+ [McCleary 1988a]; N,N-(2-aminoethyl)-D-glucoamidine [Heck 2004]; N,N-(2-aminoethyl)-D-mannoamidine [Heck 2004]; N,N-(3-aminopropyl)-D-glucoamidine [Heck 2004]; N,N-(3-aminopropyl)-D-mannoamidine [Heck 2004]; N,N-(3-hydroxypropyl)-D-glucoamidine [Heck 2004]; N,N-(3-hydroxypropyl)-D-mannoamidine [Heck 2004]; N,N-(4-aminobutyl)-D-glucoamidine [Heck 2004]; N,N-(4-aminobutyl)-D-mannoamidine [Heck 2004]; N,N-propyl-D-mannoamidine [Heck 2004]; N-propyl-D-glucoamidine [Heck 2004]
Ki in Helix pomatia: 0.000009 mM for N,N-(2-aminoethyl)-D-mannoamidine (pH 6.8) [Heck 2004]; 0.00006 mM for N,N-(4-aminobutyl)-D-mannoamidine (pH 6.8) [Heck 2004]; 0.00013 mM for N,N-(2-aminoethyl)-D-glucoamidine (pH 6.8) [Heck 2004]; 0.00015 mM for N,N-(3-aminopropyl)-D-mannoamidine (pH 6.8) [Heck 2004]; 0.00015 mM for N,N-(3-hydroxypropyl)-D-mannoamidine (pH 6.8) [Heck 2004]; 0.00019 mM for N,N-propyl-D-mannoamidine (pH 6.8) [Heck 2004]; 0.00041 mM for N,N-(3-aminopropyl)-D-glucoamidine (pH 6.8) [Heck 2004]; 0.00071 mM for N,N-(4-aminobutyl)-D-glucoamidine (pH 6.8) [Heck 2004]; 0.00087 mM for N,N-(3-hydroxypropyl)-D-glucoamidine (pH 6.8) [Heck 2004]; 0.0033 mM for N-propyl-D-glucoamidine (pH 6.8) [Heck 2004]
KM in Helix pomatia: 0.91 mM for 4-methylumbelliferyl beta-D-mannopyranoside [McCleary 1988a]; 1.43 mM for p-nitrophenyl-beta-D-mannopyranoside [McCleary 1988a]; 2.33 mM for o-nitrophenyl-beta-D-mannopyranoside [McCleary 1988a]; 3.22 mM for Naphthyl-beta-D-mannopyranoside [McCleary 1988a]; 12.5 mM for beta-D-mannotetraitol [McCleary 1988a]; 12.5 mM for Beta-D-mannohexaitol [McCleary 1988a]; 12.5 mM for beta-D-mannopentaitol [McCleary 1988a]; 12.5 mM for beta-D-mannotriitol [McCleary 1988a]
Post-translational modification in Helix pomatia: glycoprotein (contains 3.1% carbohydrate) [McCleary 1988a]
Subunits in Helix pomatia: x * 94000, SDS-PAGE [McCleary 1988a]
Molecular weight in Helix pomatia: 94000 Da [McCleary 1988a]
pH optimum in Helix pomatia: 4 [McCleary 1988a]
pH stability in Helix pomatia: 4.5 (stable to extended incubation at 45°C) [McCleary 1988a]; 7 (unstable above pH 7) [McCleary 1988a]
Thermal stability in Helix pomatia: 45 °C (stable to extended incubation at pH 4.5) [McCleary 1988a]; 50 °C (rapid loss of activity above) [McCleary 1988a]
Application in Helix pomatia: analysis (the enzyme together with alpha-galactosidase and endo-beta-D-mannanase, can be used to characterize the structures of more complex oligosacharides) [McCleary 1988a]

Protein in Thermotoga maritima: TM_1624 (Q9X1V9) [Zhang 2009]
Substrates and products in Thermotoga maritima: 4-nitrophenyl beta-D-mannopyranoside + H2O -> 4-nitrophenol + beta-D-mannose [Zhang 2009]; mannobiose + H2O -> 2 D-mannopyranose (activity is 15% compared to the activity with 4-nitrophenyl beta-D-mannopyranoside) [Zhang 2009]; mannotetraose + H2O -> 4 D-mannopyranose (activity is 32% compared to the activity with 4-nitrophenyl beta-D-mannopyranoside) [Zhang 2009]; mannotriose + H2O -> 3 D-mannopyranose (activity is 47% compared to the activity with 4-nitrophenyl beta-D-mannopyranoside) [Zhang 2009]; the enzyme also exhibited transglycosidase activity when the reactionwas carried out with 10% (w/v) of mannobiose in the presence of alcohols or galactose [Zhang 2009]
Activators (+) in Thermotoga maritima: 2-mercaptoethanol (1 mM, activation to 112% of control) [Zhang 2009]; Ca2+ (1 mM, activation to 108% of control) [Zhang 2009]; dithiothreitol (1 mM, activation to 154% of control) [Zhang 2009]; EDTA (1 mM, activation to 102% of control) [Zhang 2009]; Fe2+ (1 mM, activation to 105% of control) [Zhang 2009]; K+ (1 mM, activation to 193 % of control) [Zhang 2009]; Li+ (1 mM, activation to 187% of control) [Zhang 2009]; N-bromosuccinimide (1 mM, activation to 177% of control) [Zhang 2009]; Na+ (1 mM, activation to 180% of control) [Zhang 2009]; Ni2+ (1 mM, activation to 144% of control) [Zhang 2009]; SDS (1 mM, activation to 148% of control) [Zhang 2009]; Sr2+ (1 mM, activation to 203% of control) [Zhang 2009]
Inhibitors (-) in Thermotoga maritima: Ag+ (1 mM, 98% loss of activity) [Zhang 2009]; Co2+ (1 mM, 12% loss of activity) [Zhang 2009]; Cu2+ (1 mM, 72% loss of activity) [Zhang 2009]; Hg2+ (1 mM, 98% loss of activity) [Zhang 2009]; Mg2+ (1 mM, 4% loss of activity) [Zhang 2009]; Mn2+ (1 mM, 4% loss of activity) [Zhang 2009]
KM in Thermotoga maritima: 0.49 mM for 4-nitrophenyl beta-D-mannopyranoside (pH 7.0, 70°C) [Zhang 2009]
Specific activity in Thermotoga maritima: 37.2 µmol/min/mg (substrate: 4-nitrophenyl beta-D-mannopyranoside, pH 7.0, 70°C) [Zhang 2009]
Subunits in Thermotoga maritima: monomer (1 * 96800, SDS-PAGE) [Zhang 2009]
Molecular weight in Thermotoga maritima: 93200 Da (gel filtration) [Zhang 2009]
pH optimum in Thermotoga maritima: 7 [Zhang 2009]
pH range in Thermotoga maritima: 4-10 (pH 4.0: about 50% of maximal activity, pH 10.0: about 40% of maximal activity) [Zhang 2009]
Temperature optimum in Thermotoga maritima: 95 °C [Zhang 2009]
Temperature range in Thermotoga maritima: 80-100 °C (80°C: about 65% of maximal activity, 100°C: 68% of maximal activity) [Zhang 2009]
pH stability in Thermotoga maritima: 5-9 (70°C, 30 minm, retention of 80% of maximal activity between the range of pH 5.0 and 8.0) [Zhang 2009]
Thermal stability in Thermotoga maritima: 80 °C (half-life: 828 min) [Zhang 2009]; 85 °C (half-life: 213 min) [Zhang 2009]; 90 °C (half-life: 189 min) [Zhang 2009]; 95 °C (half-life: 28 min) [Zhang 2009]
Cloning in Thermotoga maritima: expressed as a soluble C-terminal His-tagged protein in Escherichia coli [Zhang 2009]
Names used in Thermotoga maritima: TM1624 [Zhang 2009]

Protein in Bacillus sp. (in: Bacteria): AM-001 [Akino 1988]; studied in [Akino 1987]; manA (Q5YEX6) (N16-5) [Zhao 2008]
Substrates and products in Bacillus sp. (in: Bacteria): 4-O-beta-D-mannopyranosyl-D-mannopyranose + H2O -> D-mannopyranose [Akino 1988]; mannopentaose + H2O -> ? [Akino 1988]; mannotetraose + H2O -> ? [Akino 1988]; mannotriose + H2O -> ? [Akino 1988]; p-nitrophenyl-beta-D-mannoside + H2O -> p-nitrophenol + alpha-D-mannose (p-nitrophenyl-beta-D-mannopyranoside) [Akino 1988]
Inhibitors (-) in Bacillus sp. (in: Bacteria): Ag+ [Akino 1988]; Cd2+ [Akino 1988]; Cu2+ [Akino 1988]; Hg2+ [Akino 1988]; N-bromosuccinimide [Akino 1988]; n-Dodecylbenzene sulfonate [Akino 1988]; PCMB [Akino 1988]; SDS [Akino 1988]; Zn2+ [Akino 1988]
KM in Bacillus sp. (in: Bacteria): 1.3 mM for p-nitrophenyl-beta-D-mannopyranoside [Akino 1988]
Subunits in Bacillus sp. (in: Bacteria): x * 94000, SDS-PAGE [Akino 1988]; x * 36000, SDS-PAGE of catalytic domain [Zhao 2008]
Molecular weight in Bacillus sp. (in: Bacteria): 94000 Da (x * 94000, SDS-PAGE) [Akino 1988]; 36000 Da (x * 36000, SDS-PAGE of catalytic domain) [Zhao 2008]
pH optimum in Bacillus sp. (in: Bacteria): 6 [Akino 1988]; 7 [Akino 1987]
pH range in Bacillus sp. (in: Bacteria): 4.5-8.5 (pH 4.5: about 15% of maximal activity, pH 8.5: about 45% of maximal activity) [Akino 1987]
Temperature optimum in Bacillus sp. (in: Bacteria): 50 °C [Akino 1988]; 55 °C [Akino 1987]
Temperature range in Bacillus sp. (in: Bacteria): 30-60 °C (30°C: about 35% of maximal activity, 60°C: about 55% of maximal activity) [Akino 1988]; 40-60 °C (40°C: about 55% of maximal activity, 60°C: about 65% of maximal activity) [Akino 1987]
pH stability in Bacillus sp. (in: Bacteria): 6.5-8 (40°C, 30 min, stable. Unstable below pH 6.5 and above pH 8.0) [Akino 1988]
Thermal stability in Bacillus sp. (in: Bacteria): 40 °C (stable up to) [Akino 1988]
Crystal structure in Bacillus sp. (in: Bacteria): catalytic domain, to 1.6 A resolution. Space group P212121 [Zhao 2008]
Cloning in Bacillus sp. (in: Bacteria): expression of catalytic domain in Escherichia coli [Zhao 2008]

Protein in Cyamopsis tetragonoloba: studied in [McCleary 1988b]
Natural substrates and products in Cyamopsis tetragonoloba: the enzyme plays a key role in the hydrolysis of galactomannan in germinating guar seed [McCleary 1988b]
Substrates and products in Cyamopsis tetragonoloba: 4-methylumbelliferyl beta-D-mannoside + H2O -> 4-methylumbelliferone + beta-D-mannose [McCleary 1988b]; beta-D-mannohexaitol + H2O -> ? [McCleary 1988b]; beta-D-mannopentaitol + H2O -> ? [McCleary 1988b]; beta-D-mannotetraitol + H2O -> ? [McCleary 1988b]; beta-D-mannotriitol + H2O -> ? [McCleary 1988b]; beta-mannotetraitol + H2O -> ? [McCleary 1988b]; o-nitrophenyl-beta-D-mannopyranoside + H2O -> o-nitrophenol + alpha-D-mannose [McCleary 1988b]; p-nitrophenyl-beta-D-mannoside + H2O -> p-nitrophenol + alpha-D-mannose (p-nitrophenyl-beta-D-mannopyranoside) [McCleary 1988b]
Inhibitors (-) in Cyamopsis tetragonoloba: Ag+ [McCleary 1988b]; Cu2+ [McCleary 1988b]; D-mannose (10 mM) [McCleary 1988b]; Hg2+ [McCleary 1988b]; Zn2+ [McCleary 1988b]
KM in Cyamopsis tetragonoloba: 0.5 mM for p-nitrophenyl-beta-D-mannopyranoside [McCleary 1988b]; 0.5 mM for 4-methylumbelliferyl beta-D-mannopyranoside [McCleary 1988b]; 2.8 mM for Beta-D-mannohexaitol [McCleary 1988b]; 2.8 mM for beta-D-mannopentaitol [McCleary 1988b]; 3 mM for o-nitrophenyl-beta-D-mannopyranoside [McCleary 1988b]; 12 mM for beta-D-mannotetraitol [McCleary 1988b]; 80 mM for beta-D-mannotriitol [McCleary 1988b]
Source tissue in Cyamopsis tetragonoloba: seed (cotyledon and endosperm tissue) [McCleary 1988b]
Post-translational modification in Cyamopsis tetragonoloba: glycoprotein (contains 7% carbohydrate) [McCleary 1988b]
Subunits in Cyamopsis tetragonoloba: monomer (1 * 59000, SDS-PAGE) [McCleary 1988b]
Molecular weight in Cyamopsis tetragonoloba: 59000 Da (gel filtration) [McCleary 1988b]
pH optimum in Cyamopsis tetragonoloba: 5-6 [McCleary 1988b]
Temperature optimum in Cyamopsis tetragonoloba: 52 °C [McCleary 1988b]
pH stability in Cyamopsis tetragonoloba: 5-8 (40°C, 30 min, stable up to) [McCleary 1988b]
Thermal stability in Cyamopsis tetragonoloba: 45 °C (15 min, pH 5.5, stable up to) [McCleary 1988b]

Protein in Cellvibrio mixtus: studied in [Vincent 2004, Dias 2004]
Substrates and products in Cellvibrio mixtus: 1-galactosyl-mannotriose + H2O -> ? [Dias 2004]; 4-nitrophenyl beta-D-mannopyranoside + H2O -> 4-nitrophenol + alpha-D-mannose [Dias 2004]; 4-O-beta-D-mannopyranosyl-D-mannopyranose + H2O -> D-mannopyranose [Dias 2004]; beta-D-mannosyl-1,4-beta-D-glucoside + H2O -> D-mannose + beta-D-glucose [Dias 2004]; mannobiose + H2O -> 2 D-mannopyranose [Dias 2004]; mannotetraose + H2O -> ? [Dias 2004]; mannotriose + H2O -> ? [Dias 2004]; CmMan5A releases beta-1,4-linked mannose substrates exclusively from the nonreducing end [Dias 2004]
Inhibitors (-) in Cellvibrio mixtus: isofagomine lactam [Vincent 2004]
KM in Cellvibrio mixtus: 0.000083 mM for 4-nitrophenyl-beta-mannopyranose (pH 7.0, 37°C, mutant enzyme E215A) [Dias 2004]; 0.1 mM for Mannotriose (pH 7.0, 37°C, wild-type enzyme) [Dias 2004]; 0.9 mM for mannobiose (pH 7.0, 37°C, wild-type enzyme) [Dias 2004]; 1.6 mM for 4-nitrophenyl-beta-D-mannopyranose (pH 7.0, 37°C, wild-type enzyme) [Dias 2004]; 6.1 mM for beta-D-mannosyl-1,4-beta-D-glucoside (pH 7.0, 37°C, wild-type enzyme) [Dias 2004]
kcat in Cellvibrio mixtus: 0.033 s-1 for 4-nitrophenyl-beta-D-mannopyranose (pH 7.0, 37°C, wild-type enzyme) [Dias 2004]; 0.053 s-1 for beta-D-mannosyl-1,4-beta-D-glucoside (pH 7.0, 37°C, wild-type enzyme) [Dias 2004]; 0.1 s-1 for 4-nitrophenyl-beta-mannopyranose (pH 7.0, 37°C, mutant enzyme E215A) [Dias 2004]; 2.17 s-1 for 4-O-beta-D-mannopyranosyl-D-mannopyranose (pH 7.0, 37°C, wild-type enzyme) [Dias 2004]; 166.7 s-1 for Mannotriose (pH 7.0, 37°C, wild-type enzyme) [Dias 2004]
Variants in Cellvibrio mixtus: E330A (mutant enzyme displays no activity against mannan or 4-nitrophenyl-beta-mannopyranoside) [Dias 2004]
Crystal structure in Cellvibrio mixtus: three-dimensional structure of CmMan5 in complex with isofagomine lactam is determined by X-ray crystallography to resolution 1.7 A [Vincent 2004]; hanging drop vapour diffusion method [Dias 2004]
Cloning in Cellvibrio mixtus: expression in Escherichia coli [Dias 2004]
Purification in Cellvibrio mixtus: recombinant [Dias 2004]
Names used in Cellvibrio mixtus: CmMan5 [Vincent 2004]; exo beta-mannanase [Vincent 2004]; CmMan5a [Dias 2004]; mannosidase 5A [Dias 2004]

Protein in Thermococcus kodakarensis: Q9YGB8 [Hwa 2015]
Substrates and products in Thermococcus kodakarensis: 4-nitrophenyl beta-D-fucopyranoside + H2O -> 4-nitrophenol + beta-D-fucopyranose [Hwa 2015]; 4-nitrophenyl beta-D-glucopyranoside + H2O -> 4-nitrophenol + beta-D-glucopyranose [Hwa 2015]; 4-nitrophenyl beta-D-mannopyranoside + H2O -> 4-nitrophenol + beta-D-mannopyranose [Hwa 2015]
KM in Thermococcus kodakarensis: 0.4 mM for 4-nitrophenyl beta-D-mannopyranoside (80°C, pH is not specified in the publication, mutant enzyme D206N) [Hwa 2015]; 0.94 mM for 4-nitrophenyl beta-D-fucopyranoside (80°C, pH is not specified in the publication, wild-type) [Hwa 2015]; 1.08 mM for 4-nitrophenyl beta-D-mannopyranoside (80°C, pH is not specified in the publication, wild-type) [Hwa 2015]; 1.29 mM for 4-nitrophenyl beta-D-fucopyranoside (80°C, pH is not specified in the publication, mutant enzyme D206N) [Hwa 2015]; 4.6 mM for 4-nitrophenyl beta-D-glucopyranoside (80°C, pH is not specified in the publication, wild-type) [Hwa 2015]; 9.23 mM for 4-nitrophenyl beta-D-glucopyranoside (80°C, pH is not specified in the publication, mutant enzyme D206N) [Hwa 2015]
kcat in Thermococcus kodakarensis: 20.69 s-1 for 4-nitrophenyl beta-D-mannopyranoside (80°C, pH is not specified in the publication, mutant enzyme D206N) [Hwa 2015]; 50.99 s-1 for 4-nitrophenyl beta-D-mannopyranoside (80°C, pH is not specified in the publication, wild-type) [Hwa 2015]; 227.64 s-1 for 4-nitrophenyl beta-D-glucopyranoside (80°C, pH is not specified in the publication, wild-type) [Hwa 2015]; 322.25 s-1 for 4-nitrophenyl beta-D-fucopyranoside (80°C, pH is not specified in the publication, wild-type) [Hwa 2015]; 323.41 s-1 for 4-nitrophenyl beta-D-fucopyranoside (80°C, pH is not specified in the publication, mutant enzyme D206N) [Hwa 2015]; 349.62 s-1 for 4-nitrophenyl beta-D-glucopyranoside (80°C, pH is not specified in the publication, mutant enzyme D206N) [Hwa 2015]
kcat/KM in Thermococcus kodakarensis: 36.9 mM-1 s-1 for 4-nitrophenyl beta-D-glucopyranoside (80°C, pH is not specified in the publication, mutant enzyme D206N) [Hwa 2015]; 47.21 mM-1 s-1 for 4-nitrophenyl beta-D-mannopyranoside (80°C, pH is not specified in the publication, wild-type) [Hwa 2015]; 49.48 mM-1 s-1 for 4-nitrophenyl beta-D-glucopyranoside (80°C, pH is not specified in the publication, wild-type) [Hwa 2015]; 51.72 mM-1 s-1 for 4-nitrophenyl beta-D-mannopyranoside (80°C, pH is not specified in the publication, mutant enzyme D206N) [Hwa 2015]; 250.7 mM-1 s-1 for 4-nitrophenyl beta-D-fucopyranoside (80°C, pH is not specified in the publication, mutant enzyme D206N) [Hwa 2015]; 342.81 mM-1 s-1 for 4-nitrophenyl beta-D-fucopyranoside (80°C, pH is not specified in the publication, wild-type) [Hwa 2015]
Variants in Thermococcus kodakarensis: D206N (catalytically active mutant enzyme, similar temperature optimum like wild-type enzyme. The high-catalytic turn-over rate by D206N for beta-glucosidase activity makes it a useful enzyme in cellulose degradation at high temperatures) [Hwa 2015]; D206Q (mutant enzyme shows less than 10% hydrolytic activity than the wild-type toward 4-nitrophenyl glycosides) [Hwa 2015]; E207S (no hydrolytic activity) [Hwa 2015]; E399S (no hydrolytic activity) [Hwa 2015]; Q77R (mutant enzyme shows less than 10% hydrolytic activity than the wild-type toward 4-nitrophenyl glycosides) [Hwa 2015]
Cloning in Thermococcus kodakarensis: wild type and mutant enzymes Q77R, D206N, D206Q, E207S and E399S are expressed in Escherichia coli [Hwa 2015]

Protein in Aspergillus niger: studied in [Bouquelet 1978, Elbein 1977]
Natural substrates and products in Aspergillus niger: locust bean gum and guar flour are the best substrates for enzyme formation [Elbein 1977]
Substrates and products in Aspergillus niger: beta-D-Man-(1-4)-beta-D-GlcNAc-(1-4)-beta-D-GlcNAc-Asn-Lys + H2O -> ? [Bouquelet 1978]; beta-D-Man-(1->4)-beta-D-GlcNAc-(1->4)-[alpha-L-Fuc(1->6)]-beta-D-GlcNAc-Asn-peptide + H2O -> beta-D-GlcNAc-(1->4)-[alpha-L-Fuc(1->6)]-beta-D-GlcNAc-Asn-peptide + D-mannopyranose [Bouquelet 1978]; Manbeta(1-4)GlcNAcbeta(1-4)GlcNAcbeta-Asn + H2O -> mannose + GlcNAcbeta(1-4)GlcNAcbeta-Asn [Bouquelet 1978]; p-nitrophenyl-beta-D-mannoside + H2O -> p-nitrophenol + alpha-D-mannose (p-nitrophenyl-beta-D-mannopyranoside) [Bouquelet 1978]; Man-(beta1-4)GlcNAc + H2O -> mannose + GlcNAc [Elbein 1977]; Man-(beta1-4)ManNAc + H2O -> mannose + ManNAc [Elbein 1977]; Man-GlcNAc-GlcNAc + H2O -> mannose + GlcNAc-GlcNAc [Elbein 1977]; p-nitrophenyl-beta-D-mannoside + H2O -> p-nitrophenol + alpha-D-mannose (no activity with p-nitrophenyl-alpha-D-mannoside) [Elbein 1977]
Inhibitors (-) in Aspergillus niger: Cu2+ [Bouquelet 1978]; D-mannose (with p-nitrophenyl-beta-D-mannopyranoside as substrate) [Bouquelet 1978]; PCMB [Bouquelet 1978]
KM in Aspergillus niger: 0.46 mM for p-nitrophenyl-beta-D-mannopyranoside [Bouquelet 1978]; 2 mM for p-nitrophenyl-beta-D-mannoside (about) [Elbein 1977]
Specific activity in Aspergillus niger: 188 µmol/min/mg [Bouquelet 1978]; 14.3 µmol/min/mg [Elbein 1977]
Post-translational modification in Aspergillus niger: glycoprotein (neutral sugar content: 17.8%. Presence of galactose, mannose and N-acetylglucosamine in a molar ratio of 1.3:7:1) [Bouquelet 1978]; glycoprotein (oligosaccharide is attached to the protein in a GlcNAc-Asn linkage, mannose and glucosamine in the ratio of 2.5 or 3:1) [Elbein 1977]
Molecular weight in Aspergillus niger: 130000 Da (equilibrium sedimentation) [Bouquelet 1978]; 140000 Da (gel filtration) [Bouquelet 1978]; 120000 Da (gel filtration) [Elbein 1977]
pH optimum in Aspergillus niger: 3.5 (hydrolysis of p-nitrophenyl-beta-D-mannopyranoside, at 55°C) [Bouquelet 1978]; 3.5-4.5 [Elbein 1977]
Temperature optimum in Aspergillus niger: 55 °C [Bouquelet 1978]
pH stability in Aspergillus niger: 2.5-7.5 (37°C, 2 h, stable) [Bouquelet 1978]
Thermal stability in Aspergillus niger: 55 °C (2 h, stable) [Bouquelet 1978]

Protein in Capra hircus: studied in [Frei 1988, Dawson 1982, Sopher 1992]; MANBA (Q95327) [Leipprandt 1996]
Natural substrates and products in Capra hircus: goat liver contains both a lysosomal beta-mannosidase, acidic enzyme form, deficient in beta-mannosidosis, and a neutral nonlysosomal [Dawson 1982]
Substrates and products in Capra hircus: 4-methylumbelliferyl beta-D-mannoside + H2O -> 4-methylumbelliferone + beta-D-mannose (4-methylumbelliferyl beta-D-mannopyranoside) [Frei 1988]; Manbeta1-4GlcNAcbeta1-4Manbeta1-4GlcNAcbeta1-4GlcNAc + H2O -> mannose + GlcNAcbeta1-4Manbeta1-4GlcNAcbeta1-4GlcNAc [Frei 1988]; p-nitrophenyl-beta-D-mannoside + H2O -> p-nitrophenol + alpha-D-mannose [Frei 1988]; p-nitrophenyl-beta-D-mannoside + H2O -> p-nitrophenol + alpha-D-mannose (p-nitrophenyl-beta-D-mannopyranoside) [Dawson 1982]
Inhibitors (-) in Capra hircus: SDS [Dawson 1982]
KM in Capra hircus: 0.8 mM for 4-methylumbelliferyl beta-D-mannopyranoside [Frei 1988]; 9 mM for p-nitrophenyl beta-D-mannopyranoside [Frei 1988]; 0.7 mM for p-nitrophenyl-beta-D-mannoside (lysosomal, acidic enzyme) [Dawson 1982]; 5 mM for p-nitrophenyl-beta-D-mannoside (nonlysosomal, neutral enzyme) [Dawson 1982]
Specific activity in Capra hircus: 1.083 µmol/min/mg [Frei 1988]; 186.5 µmol/min/mg [Sopher 1992]
Localisation in Capra hircus: lysosome [Frei 1988, Sopher 1992]; lysosome (goat liver contains both an acid lysosomal beta-mannosidase, deficient in beta-mannosidosis, and a neutral nonlysosomal beta-mannosidase) [Dawson 1982]
Source tissue in Capra hircus: kidney [Frei 1988, Leipprandt 1996, Sopher 1992]; liver [Dawson 1982]
Post-translational modification in Capra hircus: glycoprotein (the 90000 Da peptide is glycosylated mainly by mannose, the 100000 Da peptide contains complex oligosaccharides) [Sopher 1992]
Variants in Capra hircus: mutation associated with caprine beta-mannosidosis: single-base deletion at position 1398 of the coding sequence results in a shift in the reading frame, yielding a deduced peptide of 481 amino acids [Leipprandt 1996]
Subunits in Capra hircus: a 90000 Da peptide and a 100000 Da peptide is detected by SDS-PAGE [Sopher 1992]
pH optimum in Capra hircus: 5-8 (nonlysosomal neutral enzyme) [Dawson 1982]; 5-5.5 (lysosomal acidic enzyme) [Dawson 1982]
Thermal stability in Capra hircus: 50 °C (2 h, more than 70% loss of activity) [Dawson 1982]
Purification in Capra hircus: partial [Frei 1988]

Protein in Tremella fuciformis: studied in [Sone 1978]
Substrates and products in Tremella fuciformis: beta1-4-mannobiose + H2O -> ? [Sone 1978]; Man-(beta1-4)GlcNAc + H2O -> mannose + GlcNAc [Sone 1978]; mannotriose + H2O -> ? (beta1-4-D-mannotriose) [Sone 1978]; p-nitrophenyl-beta-D-mannoside + H2O -> p-nitrophenol + alpha-D-mannose [Sone 1978]
Metals and ions in Tremella fuciformis: Ca2+ (Ca(NO3)2, 22% stimulation at 0.5 mM) [Sone 1978]; MgSO4 (26% stimulation at 10 mM) [Sone 1978]; ZnSO4 (0.5 mM, 25% stimulation) [Sone 1978]
Activators (+) in Tremella fuciformis: EDTA (11% stimulation at 5 mM) [Sone 1978]
Inhibitors (-) in Tremella fuciformis: Ag+ (AgNO3) [Sone 1978]; Ca2+ (5 mM Ca(NO3)2, 45% inhibition) [Sone 1978]; Cd2+ (CdCl2) [Sone 1978]; Hg2+ (HgCl2) [Sone 1978]; PCMB [Sone 1978]; Zn2+ (10 mM ZnSO4, 30% inhibition) [Sone 1978]
KM in Tremella fuciformis: 2.1 mM for p-nitrophenyl-beta-D-mannoside [Sone 1978]
Specific activity in Tremella fuciformis: 20 µmol/min/mg [Sone 1978]
Molecular weight in Tremella fuciformis: 140000 Da (gel filtration) [Sone 1978]
pH optimum in Tremella fuciformis: 5 [Sone 1978]
pH stability in Tremella fuciformis: 3.5 (rapid loss of activity) [Sone 1978]; 5-5.5 (37°C, 1 h, stable) [Sone 1978]
Oxidation stability in Tremella fuciformis: tends to be inactived by oxygen, dithiothreitol reactivates [Sone 1978]

Protein in Polyporus sulfureus: studied in [Wan 1976]
Substrates and products in Polyporus sulfureus: beta1-4-mannobiose + H2O -> ? [Wan 1976]; Man-(beta1-4)GlcNAc + H2O -> mannose + GlcNAc [Wan 1976]; Manbeta(1-4)GlcNAcbeta(1-4)GlcNAcbeta-Asn + H2O -> mannose + GlcNAcbeta(1-4)GlcNAcbeta-Asn [Wan 1976]; mannotriose + H2O -> ? [Wan 1976]; the enzyme liberates mannose from core glycopeptide isolated from Taka-amylase A and alpha1-acid glycoprotein [Wan 1976]; p-nitrophenyl-beta-D-mannoside + H2O -> p-nitrophenol + alpha-D-mannose [Wan 1976]
Inhibitors (-) in Polyporus sulfureus: Ag+ (2 mM, complete inhibition) [Wan 1976]; Cu2+ [Wan 1976]; D-mannose [Wan 1976]; Fe3+ [Wan 1976]; Hg2+ [Wan 1976]; PMSF [Wan 1976]; Zn2+ [Wan 1976]
KM in Polyporus sulfureus: 1.6 mM for p-nitrophenyl-beta-D-mannoside [Wan 1976]
Specific activity in Polyporus sulfureus: 4.2 µmol/min/mg [Wan 1976]
Source tissue in Polyporus sulfureus: fruit body [Wan 1976]
Molecular weight in Polyporus sulfureus: 64000 Da (gel filtration) [Wan 1976]
pH optimum in Polyporus sulfureus: 2 (hydrolysis of Manbeta1-4GlcNAcbeta1-4GlcNAcbeta-Asn) [Wan 1976]; 2.8 (hydrolysis of p-nitrophenyl-beta-D-mannoside or beta-1,3-mannobiose) [Wan 1976]
pH stability in Polyporus sulfureus: 2.8-9 (25°C, 1 h, stable) [Wan 1976]

Protein in Thermotoga neapolitana: 5068 [Duffaud 1997]; studied in [Parker 2001]
Substrates and products in Thermotoga neapolitana: p-nitrophenyl-beta-D-mannoside + H2O -> p-nitrophenol + alpha-D-mannose [Duffaud 1997]; p-nitrophenyl beta-D-mannopyranoside + H2O -> p-nitrophenol + beta-D-mannose [Parker 2001]
KM in Thermotoga neapolitana: 3.1 mM for p-nitrophenyl beta-D-mannopyranoside [Parker 2001]
kcat in Thermotoga neapolitana: 67.8 s-1 for p-nitrophenyl beta-D-mannopyranoside [Parker 2001]
Specific activity in Thermotoga neapolitana: 34 µmol/min/mg [Parker 2001]
Localisation in Thermotoga neapolitana: intracellular [Parker 2001]
Subunits in Thermotoga neapolitana: x * 200000-220000, SDS-PAGE [Duffaud 1997]; dimer (2 * 95000, SDS-PAGE) [Parker 2001]
Molecular weight in Thermotoga neapolitana: 200000 Da (gel filtration) [Duffaud 1997]; 95000 Da (2 * 95000, SDS-PAGE) [Parker 2001]; 200000 Da [Parker 2001]
pH optimum in Thermotoga neapolitana: 7.7 [Duffaud 1997, Parker 2001]
Temperature optimum in Thermotoga neapolitana: 87 °C [Duffaud 1997, Parker 2001]
Temperature range in Thermotoga neapolitana: 70-90 °C (70°C: about 40% of maximal activity, 90°C: about 80% of maximal activity) [Duffaud 1997]
pI in Thermotoga neapolitana: 6 [Parker 2001]
pH stability in Thermotoga neapolitana: 6.5-9 (pH 6.5: about 35% of maximal activity, pH 9.0: about 40% of maximal activity) [Duffaud 1997]
Thermal stability in Thermotoga neapolitana: 85 °C (half-life: 18 h) [Duffaud 1997, Parker 2001]; 90 °C (half-life: 42 min) [Duffaud 1997, Parker 2001]; 98 °C (half-life: 2 min) [Duffaud 1997, Parker 2001]

Protein in Trichoderma reesei: studied in [Aparicio 2000, Kulminskaya 1999, Aparicio 2002, Eneyskaya 2009]
Substrates and products in Trichoderma reesei: p-nitrophenyl-beta-D-mannoside + H2O -> p-nitrophenol + alpha-D-mannose [Kulminskaya 1999]; 4-nitrophenyl beta-D-mannopyranoside + H2O -> 4-nitrophenol + D-mannopyranose [Eneyskaya 2009]; in addition to hydrolysis, enzyme catalyzes transglycosylation with substrate 4-nitrophenyl-beta-D-mannopyranoside to yield 4-nitrophenyl-mannobiosides and 4-nitrophenyl mannotriosides containing beta-(1,4) and beta-(1,3) linkages. The rate of donor substrate hydrolysis increases in presence of acetonitrile and dimethylformamide [Eneyskaya 2009]
Metals and ions in Trichoderma reesei: Ca2+ (slight activation) [Kulminskaya 1999]; Mn2+ (slight activation) [Kulminskaya 1999]
Inhibitors (-) in Trichoderma reesei: beta-1,4-mannooligosaccharides (inhibit binding of the enzyme to galactomannans) [Kulminskaya 1999]; D-mannose (hydrolysis of p-nitrophenyl beta-D-mannoside, competitive) [Kulminskaya 1999]; Hg2+ [Kulminskaya 1999]; PHMB [Kulminskaya 1999]
KM in Trichoderma reesei: 0.12 mM for p-nitrophenyl-beta-D-mannoside [Kulminskaya 1999]
Localisation in Trichoderma reesei: extracellular [Kulminskaya 1999]
Post-translational modification in Trichoderma reesei: glycoprotein [Aparicio 2000]
Subunits in Trichoderma reesei: x * 105000, SDS-PAGE [Kulminskaya 1999]
Molecular weight in Trichoderma reesei: 105000 Da (x * 105000, SDS-PAGE) [Kulminskaya 1999]
pH optimum in Trichoderma reesei: 3.5 [Kulminskaya 1999]
pH stability in Trichoderma reesei: 3.5-6 (stable) [Kulminskaya 1999]
Organic solvents in Trichoderma reesei: acetonitrile (increases the rate of donor substrate hydrolysis to transglycosylation) [Eneyskaya 2009]; dimethylformamide (increases the rate of donor substrate hydrolysis to transglycosylation) [Eneyskaya 2009]
Crystal structure in Trichoderma reesei: synchrotron small-angle X-ray solution scattering enhanced by X-ray crystallography [Aparicio 2002]

References:
[McCleary 1988a] McCleary, B.V. beta-D-Mannosidase (1988), Methods Enzymol., 160, 614-619.
[McCleary 1988b] McCleary, B.V. exo-beta-D-Mannanase (1988), Methods Enzymol., 160, 589-595.
[Akino 1988] Akino, T.; Nakamura, N.; Horikoshi, K. Characterization of beta-mannosidase of an alkalophilic Bacillus sp. (1988), Agric. Biol. Chem., 52, 1459-1464.
[Frei 1988] Frei, J.I.; Cavanagh, K.T.; Fisher, R.A.; Hausinger, R.P.; Dupuis, M.; Rathke, E.J.S.; Jones, M.Z. Partial purification of goat kidney beta-mannosidase (1988), Biochemistry, 249, 871-875.
[Akino 1987] Akino, T.; Nakamura, N.; Horikoshi, K. Production of beta-mannosidase and beta-mannanase by an alkalophilic Bacillus sp. (1987), Appl. Microbiol. Biotechnol., 26, 323-327.
[Dawson 1982] Dawson, G. Evidence for two distinct forms of mammalian beta-mannosidase (1982), J. Biol. Chem., 257, 3369-3371.
[Leipprandt 1996] Leipprandt, J.R.; Kraemer, S.A.; Haithcock, B.E.; Chen, H.; Dyme, J.L.; Cavanagh, K.T.; Fridericic, K.H.; Jones, M.Z. Caprine beta-mannosidase: sequencing and characterization of the cDNA and identification of the molecular defect of caprine beta-mannosidosis (1996), Genomics, 37, 51-56.
[Sone 1978] Sone, Y.; Misaki, A. Purification and characterization of beta-D-mannosidase and beta-N-acetyl-D-hexosaminidase of Tremella fuciformis (1978), J. Biochem., 83, 1135-1144.
[Bouquelet 1978] Bouquelet, S.; Spik, G.; Montreuil, J. Properties of a beta-D-mannosidase from Aspergillus niger (1978), Biochim. Biophys. Acta, 522, 521-530.
[Elbein 1977] Elbein, A.D.; Adya, S.; Lee, Y.C. Purification and properties of a beta-mannosidase from Aspergillus niger (1977), J. Biol. Chem., 252, 2026-2031.
[Wan 1976] Wan, C.C.; Muldrey, J.E.; Li, S.C.; Li, Y.T. beta-Mannosidase from the mushroom Polyporus sulfureus (1976), J. Biol. Chem., 251, 4384-4388.
[Sopher 1992] Sopher, B.L.; Traviss, C.E.; Cavanagh, K.T.; Jones, M.Z.; Friderici, K.H. Purification and characterization of goat lysosomal beta-mannosidase using monoclonal and polyclonal antibodies (1992), J. Biol. Chem., 267, 6178-6182.
[Aparicio 2000] Aparicio, R.; Eneiskaya, E.V.; Kulminskaya, A.A.; Savel'ev, A.N.; Golubev, A.M.; Neustroev, K.N.; Kobarg, J.; Polikarpov, I. Crystallization and preliminary X-ray study of beta-mannosidase from Trichoderma reesei (2000), Acta Crystallogr. Sect. D, 56, 342-343.
[Kulminskaya 1999] Kulminskaya, A.A.; Eneiskaya, E.V.; Isaeva-Ivanova, L.S.; Savel'ev, A.N.; Sidorenko, I.A.; Shabalin, K.A.; Golubev, A.M.; Neustroev, K.N. Enzymatic activity and beta-galactomannan binding property of beta-mannosidase from Trichoderma reesei (1999), Enzyme Microb. Technol., 25, 372-377.
[Duffaud 1997] Duffaud, G.D.; McCutchen, C.M.; Leduc, P.; Parker, K.N.; Kelly, R.M. Purification and characterisation of extremely thermostable beta-mannanase, beta-mannosidase, and alpha-galactosidase from the hyperthermophilic eubacterium Thermotoga neapolitana 5068 (1997), Appl. Environ. Microbiol., 63, 169-177.
[Aparicio 2002] Aparicio, R.; Fischer, H.; Scott, D.J.; Verschueren, K.H.; Kulminskaya, A.A.; Eneiskaya, E.V.; Neustroev, K.N.; Craievich, A.F.; Golubev, A.M.; Polikarpov, I. Structural insights into the beta-mannosidase from T. reesei obtained by synchrotron small-angle X-ray solution scattering enhanced by X-ray crystallography (2002), Biochemistry, 41, 9370-9375.
[Parker 2001] Parker, K.N.; Chhabra, S.; Lam, D.; Snead, M.A.; Mathur, E.J.; Kelly, R.M. beta-Mannosidase from Thermotoga species (2001), Methods Enzymol., 330, 238-246.
[Vincent 2004] Vincent, F.; Gloster, T.M.; Macdonald, J.; Morland, C.; Stick, R.V.; Dias, F.M.; Prates, J.A.; Fontes, C.M.; Gilbert, H.J.; Davies, G.J. Common inhibition of both b-glucosidases and b-mannosidases by isofagomine lactam reflects different conformational itineraries for pyranoside hydrolysis (2004), ChemBioChem, 5, 1596-1599.
[Heck 2004] Heck, M.; Vincent, S.P.; Murray, B.W.; Bellamy, F.; Wong, C.; Mioskowski, C. Cyclic amidine sugars as transition-state analogue inhibitors of glycosidases: potent competitive inhibitors of mannosidases (2004), J. Am. Chem. Soc., 126, 1971-1979.
[Dias 2004] Dias, F.M.; Vincent, F.; Pell, G.; Prates, J.A.; Centeno, M.S.; Tailford, L.E.; Ferreira, L.M.; Fontes, C.M.; Davies, G.J.; Gilbert, H.J. Insights into the molecular determinants of substrate specificity in glycoside hydrolase family 5 revealed by the crystal structure and kinetics of Cellvibrio mixtus mannosidase 5A (2004), J. Biol. Chem., 279, 25517-25526.
[Zhao 2008] Zhao, Y.; Zhang, Y.; Gao, F.; Xue, Y.; Zeng, Y.; Ma, Y. Crystallization and preliminary X-ray study of alkaline beta-mannanase from the alkaliphilic Bacillus sp. N16-5 (2008), Acta Crystallogr. Sect. F, 64, 957-959.
[Eneyskaya 2009] Eneyskaya, E.V.; Sundqvist, G.; Golubev, A.M.; Ibatullin, F.M.; Ivanen, D.R.; Shabalin, K.A.; Brumer, H.; Kulminskaya, A.A. Transglycosylating and hydrolytic activities of the beta-mannosidase from Trichoderma reesei (2009), Biochimie, 91, 632-638.
[Zhang 2009] Zhang, M.; Jiang, Z.; Li, L.; Katrolia, P. Biochemical characterization of a recombinant thermostable beta-mannosidase from Thermotoga maritima with transglycosidase activity (2009), J. Mol. Catal. B, 60, 119-124 .
[Hwa 2015] Hwa, K.Y.; Subramani, B.; Shen, S.T.; Lee, Y.M. Exchange of active site residues alters substrate specificity in extremely thermostable beta-glycosidase from Thermococcus kodakarensis KOD1 (2015), Enzyme Microb. Technol., 77, 14-20 .